Transcription factor: SLC39A3 (solute carrier family 39 member 3)
Species: Homo sapiens
Database: OmniPath curated transcription factor targets

Targets, with the resources that list them (2):
- HEBP1 (heme binding protein 1): KEGG
- KLF2 (KLF transcription factor 2): KEGG
